Text mining of the figure suggests these Homo sapiens genes: SLC2A4, SLC2A3

Caption: Our working hypotheses and conclusions. The ApoE2 brain exhibits the most metabolically robust profile, whereas the ApoE4 brain presents the most deficient profile on the uptake and metabolism of glucose, the primary energy source for the brain. Particularly, these two ApoE genotypes are significantly different in the expression of GLUTs and hexokinases. On the uptake and metabolism of ketone bodies, the secondary fuel for the brain, both ApoE2 and ApoE4 brains show more robust profiles than the ApoE3 brain. PGC-1α may serve as an upstream master regulator of the bioenergetic robustness of ApoE2 whereas an inhibition of PPARγ signaling pathway may underlie the energy deficiency associated with ApoE4. In support of this notion, PGC-1α overexpression attenuated the bioenergetic deficits induced by ApoE4. A therapeutic approach that can bypass the deficiency in glucose uptake and glycolysis by providing glucose metabolizing intermediates, e.g., pyruvate, may hold the promise to reduce AD risk in ApoE4 carriers; however, a ketogenic strategy may provide a more meaningful benefit in ApoE3 than in ApoE4 carriers.
Paper: Human ApoE Isoforms Differentially Modulate Brain Glucose and Ketone Body Metabolism: Implications for Alzheimer's Disease Risk Reduction and Early Intervention. Long Wu, et al. J Neurosci. 2018 Jul 25;38(30):6665-6681. PMC6067075, F8
Pathway figure: Our working hypotheses and conclusions
